Protein: SPEN (spen family transcriptional repressor)
Species: Homo sapiens
Database: PhosphoSitePlus regulatory sites
Protein type: Nuclear receptor co-regulator; RNA-binding; Spliceosome; Transcription factor
UniProt: Q96T58

Modified sites with a known effect (2):
- S3486 phosphorylation: QPAPKQDsSPHLTSQ | process: transcription, altered | PMID 15824732
- T3568 phosphorylation: EGVARRMtVETDYCL | domain SPOC | process: transcription, altered | PMID 15824732
